MNXR155770: UDP-galactose-dependent DGDG synthase(18:1(9Z)/16:3(6Z,9Z,12Z))

Reaction: Digalactosyl-diacylglycerol(18:1(9Z)/16:3(6Z,9Z,12Z)) (MNXM1092842) + UDP (MNXM1102128) = 1,2-Diacyl-3-O-galactosyl-sn-glycerol(18:1(9Z)/16:3(6Z,9Z,12Z)) (MNXM1093375) + UDP-alpha-D-galactose (MNXM1104754)
Not balanced or not checked.
Compounds:
- Digalactosyl-diacylglycerol(18:1(9Z)/16:3(6Z,9Z,12Z)) (MNXM1092842; biggM:dgdg1819Z163n4)
- UDP (MNXM1102128; chebi:58223), C9H11N2O12P2, charge -3, SMILES O=C1C=CN([C@@H]2O[C@H](COP(=O)([O-])OP(=O)([O-])[O-])[C@@H](O)[C@H]2O)C(=O)N1
- 1,2-Diacyl-3-O-galactosyl-sn-glycerol(18:1(9Z)/16:3(6Z,9Z,12Z)) (MNXM1093375; biggM:mgdg1819Z163n4)
- UDP-alpha-D-galactose (MNXM1104754; chebi:66914), C15H22N2O17P2, charge -2, SMILES O=C1C=CN([C@@H]2O[C@H](COP(=O)([O-])OP(=O)([O-])O[C@H]3O[C@H](CO)[C@H](O)[C@H](O)[C@H]3O)[C@@H](O)[C@H]2O)C(=O)N1

The same reaction in each source database:
- BiGG DGDGS_OLE_HDTE_h (UDP-galactose-dependent DGDG synthase(18:1(9Z)/16:3(6Z,9Z,12Z))): H+ + UDP C9H11N2O12P2 + Digalactosyl-diacylglycerol(18:1(9Z)/16:3(6Z,9Z,12Z)) = UDPgalactose + 1,2-Diacyl-3-O-galactosyl-sn-glycerol(18:1(9Z)/16:3(6Z,9Z,12Z))
